Pathway figure: Cytokine-driven NFKB and STAT signalling networks promoting glioblastoma self-renewal and therapeutic resistance
Paper: Advancements in Drug Delivery Systems in Glioblastoma Therapy. Purusottam Mishra, et al. Int J Mol Sci. 2026 Mar;27(5). PMC12984894, F2
Automatic matches of the figure's words to Homo sapiens gene names (unchecked): IL6, EZH2, TNF

Caption: Cytokine-driven NF-κB and STAT signalling networks promoting glioblastoma self-renewal and therapeutic resistance. Schematic representation of inflammatory cytokine signalling in GB, highlighting the coordinated roles of TNFα and IL-6 in sustaining oncogenic transcriptional programmes. TNFα receptor engagement activates NF-κB signalling, leading to phosphorylation and nuclear translocation of NF-κB, where it induces expression of pro-inflammatory and pro-survival genes, including IL-6, thereby establishing a feed-forward inflammatory loop. In parallel, IL-6 signalling activates the PI3K–AKT pathway, which cooperates with the epigenetic regulator EZH2 to promote phosphorylation and activation of STAT transcription factors. Nuclear convergence of NF-κB and STAT signalling supports transcriptional programmes associated with glioma stem-like cell maintenance, self-renewal capacity, and resistance to chemotherapy and radiotherapy. Phosphorylation events are indicated by “P” symbols, and arrows denote signalling direction
